hexadecanoyl-sn-glycero-3-phosphocholine (cpd40174) in ModelSEED biochemistry

formula C8H18NO6PR2, charge 0; SMILES *OC[C@H](COP(=O)([O-])OCC[N+](C)(C)C)O*

Synonyms: LPC 16:0; LPC(16:0); LyPC(16:0); LysoPC(16:0); Lysophosphatidylcholine(16:0); PC 16:0_0.0; palmitoyl-lysophosphatidylcholine; palmitoyl-sn-glycero-3-phosphocholine

ChEBI 64563

Formed in:
- 1,2-dihexadecanoyl-sn-glycero-3-phosphocholine + 1,2-(9Z-octadecenoyl)-sn-glycero-3-phosphoethanolamine <=> H+ + hexadecanoyl-sn-glycero-3-phosphocholine + N-hexadecanoyl-1,2-di-(9Z-octadecenoyl)-sn-glycero-3-phosphoethanolamine (rxn51377)
- H2O + 1,2-dihexadecanoyl-sn-glycero-3-phosphocholine <=> H+ + Palmitate + hexadecanoyl-sn-glycero-3-phosphocholine (rxn51382)
- Retinol + 1,2-dihexadecanoyl-sn-glycero-3-phosphocholine <=> Retinol palmitate + hexadecanoyl-sn-glycero-3-phosphocholine (rxn51822)
- Palmitoyl-CoA + Glycerophosphocholine <=> CoA + hexadecanoyl-sn-glycero-3-phosphocholine (rxn54034)